Text mining of the figure suggests these Mus musculus genes: Nucleolin, Gem, pr

Caption: Membraneless organelles and associated functions that are impaired by the C9orf72 arginine rich DPRs and G4C2 repeat RNA. (1) Nuclear pore complex—Phenylalanine-glycine low complexity domains (LCDs) of nuclear pore proteins (nucleoporins) phase separate into a selective hydrogel in the central channel of the nuclear pore. Both the arginine rich DPRs and G4C2 RNA have been shown to interact with these nucleoporins, thus their altered phase separation may underlie the nucleocytoplasmic transport dysfunction seen in C9orf72-ALS/FTD. (2) Stress granules—both the arginine rich DPRs and repeat RNA bind and cause the aberrant phase separation of LCD containing stress granule proteins inducing formation of poorly dynamic stress granules, which likely contributes to the translational repression seen in C9orf72-ALS/FTD models. (3) Nucleolus—Poly-PR disrupts the phase separation of the nucleolar protein nucleophosmin with ribosomal RNA leading to its mislocalization from nucleoli to the nucleoplasm, and an impairment in ribosomal biogenesis; this nucleolar stress may also lead to the observed aberrant activation of the p53 pathway. The G-quadruplex forming G4C2 RNA has also been shown to associate with the nucleolar protein nucleolin (NCL) and cause nucleolar dysfunction. (4) Heterochromatin—poly-PR perturbs phase separation of heterochromatin protein 1α (HP1α) displacing it from heterochromatin and resulting in its degradation and an upregulation of repetitive RNA elements which form double-stranded RNA and initiate pathological interferon signaling. (5) Nuclear structures—proteins associated with nuclear speckles, paraspeckles, Cajal bodies and Gems interact with both the arginine rich DPRs and G4C2 RNA. The arginine rich DPRs have specifically been shown alter the liquid-like properties of these organelles and binding to LCD containing U2 snRNP proteins results in their mislocalization from nuclear speckles to the cytosol and reduced splicing activity.
Paper: Altered Phase Separation and Cellular Impact in C9orf72-Linked ALS/FTD. Daniel A. Solomon, et al. Front Cell Neurosci. 2021;15:664151. PMC8096919, F2
Pathway figure: Altered Phase Separation and Cellular Impact in C9orf72-Linked ALS/FTD
